Organism: Bacillus cytotoxicus (strain DSM 22905 / CIP 110041 / 391-98 / NVH 391-98)

Sub-pathway: N-formimidoyl-L-glutamate from L-histidine
Step 1 of 3: Histidine ammonia-lyase, gene hutH (Bcer98_2312), UniProt A7GR00, EC 4.3.1.3
  L-histidine = trans-urocanate + NH4(+) [RHEA:21232]
  Location: Cytoplasm
  Evidence for the pathway: by sequence model
Step 2 of 3: Urocanate hydratase, gene hutU (Bcer98_2311), UniProt A7GQZ9, EC 4.2.1.49
  4-imidazolone-5-propanoate = trans-urocanate + H2O [RHEA:13101]
  Cofactors: NAD(+)
  Location: Cytoplasm
  Function: Catalyzes the conversion of urocanate to 4-imidazolone-5-propionate.
  Evidence for the pathway: by sequence model
Step 3 of 3: Imidazolonepropionase, gene hutI (Bcer98_2310), UniProt A7GQZ8, EC 3.5.2.7
  4-imidazolone-5-propanoate + H2O = N-formimidoyl-L-glutamate [RHEA:23660]
  Cofactors: Zn(2+), Fe(3+)
  Location: Cytoplasm
  Evidence for the pathway: by sequence model

Pathway: L-histidine degradation into L-glutamate (amino-acid degradation) in Bacillus cytotoxicus (strain DSM 22905 / CIP 110041 / 391-98 / NVH 391-98).
